Regulon: NagR regulon
Organism: Pediococcus pentosaceus ATCC 25745
Source: RegPrecise 3
Regulator type: Transcription factor
Size: 6 genes in 5 operons
Method: comparative genomics reconstruction; positions are relative to the first gene's start codon
Biological process: N-acetylglucosamine utilization
Effector: N-acetylglucosamine-6-phosphate
Regulator family: GntR/Others
Regulator locus tag: PEPE_1527
Regulog: NagR - Lactobacillaceae

Regulated operons:
Operon celB2
  Site: TAATTGGTATATTCCATTAT at -165 (score 5.6)
  celB2 (PEPE_0023): PTS system, cellobiose-specific IIC component (EC 2.7.1.69)
Operon nagE
  Sites: TAATAGGTATATACCAATTT at -144 (score 5.8); AAAGCGGATTATACCAATAA at -100 (score 4.8)
  nagE (PEPE_1816): N-acetylglucosamine and glucose PTS, EIICBA
Operon nagA-nagR
  Site: TTTTTGGTCTATACCGATAT at -57 (score 5.6)
  nagA (PEPE_1528): N-acetylglucosamine-6-phosphate deacetylase (EC 3.5.1.25)
  nagR (PEPE_1527): Transcriptional regulator of N-Acetylglucosamine utilization, GntR family
Operon glmS
  Sites: CATTTGATATATACCGATTT at -124 (score 5); ATCGTTCTATATACCAATTT at -58 (score 4)
  glmS (PEPE_0478): Glucosamine--fructose-6-phosphate aminotransferase [isomerizing] (EC 2.6.1.16)
Operon nagB
  Sites: ATTTTGGTTTAGACCATTTT at -60 (score 5.4); TAATTGGACTATACCAAAAA at -39 (score 5.6)
  nagB (PEPE_0335): Glucosamine-6-phosphate deaminase (EC 3.5.99.6)
